Pathway figure: Graphical summary of MITF action as a potent antioxidant in RPE cells through regulating NRF2-dependant antioxidant signaling to protect the neural retina against oxidative stress-induced degeneration
Paper: MITF protects against oxidative damage-induced retinal degeneration by regulating the NRF2 pathway in the retinal pigment epithelium. Shuxian Han, et al. Redox Biol. 2020 Jul;34:101537. PMC7191850, F7
Candidate Homo sapiens genes, from OCR of the figure and alias matching: GCLC, GCLM, MITF, MAF, RPE

Caption: Graphical summary of MITF action as a potent antioxidant in RPE cells through regulating NRF2-dependant antioxidant signaling to protect the neural retina against oxidative stress-induced degeneration. MITF directly binds to the NRF2 promoter to stimulate its transcription. Meanwhile, MITF up-regulates p62 to promote the nuclear translocation of NRF2, which actives the antioxidant signaling in RPE cells and protects the neural retina against oxidative damage (left). MITF dysfunction will impair the NRF2-dependent antioxidant signaling and exacerbates retinal degeneration under oxidative stress (right).
